Curated chemical-gene interactions, Comparative Toxicogenomics Database
Organism: Oncorhynchus mykiss

The compound results in increased expression of mRNA:
- AHR (PMID 15949971)
- CYP1A1 (PMID 15635147)

The compound results in increased expression of protein:
- AHR (PMID 15949971)
- CYP1A1 (PMID 15635147)

The compound results in decreased expression of mRNA:
- CYP11A1, STAR (PMID 15635147)

The compound results in decreased activity of protein:
- POMC (PMID 15635147)

Interactions in context:
- the compound inhibits the reaction [beta-Naphthoflavone results in increased expression of AHR protein] (PMID 15949971)
- [beta-Naphthoflavone co-treated with the compound] results in decreased expression of CYP11A1 mRNA (PMID 15635147)
- the compound inhibits the reaction [beta-Naphthoflavone results in increased activity of CYP1A protein] (PMID 15567194)
- the compound inhibits the reaction [beta-Naphthoflavone results in increased expression of CYP1A mRNA] (PMID 15567194)
- [beta-Naphthoflavone co-treated with the compound] results in increased expression of CYP1A1 mRNA (PMID 15635147)
- [beta-Naphthoflavone co-treated with the compound] results in increased expression of CYP1A1 protein (PMID 15635147)
- the compound inhibits the reaction [iprodione results in increased expression of CYP1A3 mRNA] (PMID 15820101)
- [Tetrachlorodibenzodioxin co-treated with the compound] affects the expression of GH1 mRNA (PMID 16188257)
- [beta-Naphthoflavone co-treated with the compound] results in decreased activity of POMC protein (PMID 15635147)
- [beta-Naphthoflavone co-treated with the compound] results in increased expression of POMC protein (PMID 15635147)
- [Tetrachlorodibenzodioxin co-treated with the compound] affects the expression of PRL mRNA (PMID 16188257)
- [beta-Naphthoflavone co-treated with the compound] results in decreased expression of STAR mRNA (PMID 15635147)

Compound: alpha-naphthoflavone (MeSH C011512)
